MNXR155195: reaction in the MetaNetX namespace

Reaction: Cell wall = Cross-linked peptidoglycan + Teichoic acid
Not balanced or not checked.
Compounds:
- Cell wall (MNXM1092060; biggM:CELLWALL)
- Cross-linked peptidoglycan (MNXM1092061; biggM:CLP)
- Teichoic acid (MNXM1094275; biggM:teichoic)

The same reaction in each source database:
- BiGG CELLWALL: Cell wall = Cross-linked peptidoglycan + Teichoic acid
